NDUFAF2 (Homo sapiens): relations recorded in Comparative Toxicogenomics Database
Pathway Commons computed the links between genes from records about chemicals. Many just mean that two genes share a chemical or a treatment in the cited papers.

NDUFAF2 has its expression controlled by FGF2 [PMID 37664457].
NDUFAF2 has its state changed by AQP7 [PMID 11972053, 32406909]; AQP9 [PMID 11972053, 19341753, 32406909]; AS3MT [PMID 28537708, 32406909]; CTSL [PMID 23968587, 32406909]; GSTO1 [PMID 16930657, 32406909]; PNP [PMID 12928150, 19248796, 32406909]; SLCO1B1 [PMID 16479312, 32406909].
NDUFAF2 is affected by Aflatoxin B2 alpha [PMID 30157460]; Bisphenol B [PMID 34186270]; Glyphosate [PMID 35377194]; Rosiglitazone [PMID 25572481]; aflatoxin B1 [PMID 27153756]; all-trans-retinoic acid [PMID 21934132, 33167477]; arsenite(3-) [PMID 32406909]; atrazine [PMID 22378314, 25929836]; bisphenol A [PMID 30903817]; chloropicrin [PMID 26352163]; ethanol [PMID 29432896]; ivermectin [PMID 32959892]; lipopolysaccharide [PMID 31059760]; paracetamol [PMID 22230336, 31059760]; perfluorooctanoic acid [PMID 26879310]; silicon dioxide [PMID 34973136]; sunitinib [PMID 31533062]; temozolomide [PMID 31758290]; thapsigargin [PMID 22378314]; tunicamycin [PMID 22378314, 29453283]; valproic acid [PMID 29154799].
NDUFAF2 is in a complex with G3BP1.